Reaction: hydrogenselenide (MNXM1368697) + glutathione (MNXM490899) + NADP(+) (MNXM5) = NADPH (MNXM738702) + glutathioselenol (MNXM7395)
Mass and charge balanced.
Compounds:
- hydrogenselenide (MNXM1368697; chebi:29317), HSe, charge -1, SMILES [H][Se-]
- glutathione (MNXM490899; chebi:57925), C10H16N3O6S, charge -1, SMILES [NH3+][C@@H](CCC(=O)N[C@@H](CS)C(=O)NCC(=O)[O-])C(=O)[O-]
- NADP(+) (MNXM5; chebi:58349), C21H25N7O17P3, charge -3, SMILES NC(=O)C1=CC=C[N+]([C@@H]2O[C@H](COP(=O)([O-])OP(=O)([O-])OC[C@H]3O[C@@H](N4C=NC5=C4N=CN=C5N)[C@H](OP(=O)([O-])[O-])[C@@H]3O)[C@@H](O)[C@H]2O)=C1
- NADPH (MNXM738702; chebi:57783), C21H26N7O17P3, charge -4, SMILES NC(=O)C1=CN([C@@H]2O[C@H](COP(=O)([O-])OP(=O)([O-])OC[C@H]3O[C@@H](N4C=NC5=C4N=CN=C5N)[C@H](OP(=O)([O-])[O-])[C@@H]3O)[C@@H](O)[C@H]2O)C=CC1
- glutathioselenol (MNXM7395; chebi:71265), C10H16N3O6SSe, charge -1, SMILES [NH3+][C@@H](CCC(=O)N[C@@H](CS[SeH])C(=O)NCC(=O)[O-])C(=O)[O-]

The same reaction in each source database:
- MetaCyc: hydrogen selenide + glutathione + NADP+ <= glutathioselenol + NADPH + H+
- Rhea: glutathioselenol + NADPH = hydrogenselenide + glutathione + NADP(+)
- ModelSEED: NADPH + Glutathioselenol = NADP + GSH + Selenide

Names: RXN-12867.c
EC numbers: 1.8.1
Source identifiers: MetaCyc RXN-12867, Rhea 34931, ModelSEED rxn23215
MetaNetX MNXR117778
